MT-CO2: innate immunity interactions
Curated in InnateDB. Organism: Homo sapiens.

CDK2 physically associates with MT-CO2 (physical association). coimmunoprecipitation, embryonic stem cell line, PMID 21319273